mmu-miR-669c-5p
Mus musculus, miRTarBase

Content: experimentally tested microRNA to target interactions; genes are those of the organism named

Weak evidence from HITS-CLIP, PMID 21258322 (4):
- Ghdc (GH3 domain containing)
- Rnf152 (ring finger protein 152)
- Gnal (guanine nucleotide binding protein, alpha stimulating, olfactory type)
- Klhl7 (kelch-like 7)

Weak evidence from HITS-CLIP, PMID 23142080 (2):
Fyn, Ubr3

Weak evidence from HITS-CLIP, PMID 23597149 (1):
- Zscan29 (zinc finger SCAN domains 29)

Weak evidence from HITS-CLIP, PMID 25083871 (2):
- Liph (lipase H)
- Galnt13 (polypeptide N-acetylgalactosaminyltransferase 13)
